Drug: Sandalwood
KEGG drug D09177

[Properties]
* Source: Santalum album
* Component: alpha-Santalol, beta-Santalol, Teresantarol, Acetylsantalol, Santene, Santenone, Santenon alcohol, alpha-Santalene, beta-Santalene, Santalic acid, Teresantalic acid, Santalin A, B, Desoxysantalin

[Efficacy]
* Analeptic, Sedative

[Classification]
* Risk category of Japanese OTC drugs > Second-class OTC drugs > Crude drugs > Sandalwood
* Risk category of Japanese OTC drugs > Third-class OTC drugs > Crude drugs > Sandalwood
* Crude drugs > Dicot plants: others > Santalaceae (Christmas mistletoe family)

[Comment]
* Santalaceae (Christmas mistletoe family) Sandalwood heartwood

[Cross-references]
* PubChem: 96025857
